Pathway: ADP-L-glycero-beta-D-manno-heptose biosynthesis
Organism: Salmonella agona (strain SL483)

Class: Nucleotide-sugar biosynthesis

Sub-pathway: ADP-L-glycero-beta-D-manno-heptose from D-glycero-beta-D-manno-heptose 7-phosphate
Step 1 of 4: Bifunctional protein HldE, gene hldE (SeAg_B3386), UniProt B5F696, EC 2.7.1.167, 2.7.7.70
  D-glycero-beta-D-manno-heptose 7-phosphate + ATP = D-glycero-beta-D-manno-heptose 1,7-bisphosphate + ADP + H(+) [RHEA:27473]
  D-glycero-beta-D-manno-heptose 1-phosphate + ATP + H(+) = ADP-D-glycero-beta-D-manno-heptose + diphosphate [RHEA:27465]
  Evidence for the pathway: by sequence model
Step 3 of 4: Bifunctional protein HldE, gene hldE (SeAg_B3386), UniProt B5F696, EC 2.7.1.167, 2.7.7.70
  D-glycero-beta-D-manno-heptose 7-phosphate + ATP = D-glycero-beta-D-manno-heptose 1,7-bisphosphate + ADP + H(+) [RHEA:27473]
  D-glycero-beta-D-manno-heptose 1-phosphate + ATP + H(+) = ADP-D-glycero-beta-D-manno-heptose + diphosphate [RHEA:27465]
  Evidence for the pathway: by sequence model
Step 4 of 4: ADP-L-glycero-D-manno-heptose-6-epimerase, gene hldD (SeAg_B3928), UniProt B5EXC5, EC 5.1.3.20
  ADP-D-glycero-beta-D-manno-heptose = ADP-L-glycero-beta-D-manno-heptose [RHEA:17577]
  Cofactors: NADP(+)
  Evidence for the pathway: by sequence model
